Pathway figure: Metabolic pathway of potential blood metabolites
Paper: Exploring the Association Between Human Blood Metabolites and Autism Spectrum Disorder Risk: A Bidirectional Mendelian Randomization Study. Wenhua Li, et al. Health Sci Rep. 2025 Mar;8(3). PMC11875788, F9
Possible Homo sapiens genes, matched automatically to the figure's text: PKM, PKLR, SHMT1, SHMT2, GLDC, ACSM3, PYCR1, ALDH4A1, PRODH, BRCA2, FANCD2, PSEN1

Caption: Metabolic pathway of potential blood metabolites. Abbreviations: GLDC, glycine dehydrogenase complex; GSA, gamma‐glutamylcysteine synthetase; 5‐methyl THF, 5‐methyltetrahydrofolate; 10‐methyl THF, 10‐methyltetrahydrofolate; MTA, methionine adenosyltransferase; MTR, methionine synthase; MTRR, methionine synthase reductase; P5C, pyrroline‐5‐carboxylate; P5CDH, pyrroline‐5‐carboxylate dehydrogenase; P5CR, pyrroline‐5‐carboxylate reductase; PKM2, pyruvate Kinase M 2; PRODH, proline dehydrogenase; PSCS1, proline synthase complex subunit 1; PSCS2, proline synthase complex subunit 2; SAH, S‐adenosylhomocysteine; SAM, S‐adenosylmethionine; SHMT, serine hydroxymethyltransferase; THF, tetrahydrofolate
